Type: protein
Organism: Homo sapiens

Targets:
[this protein] up-regulates EZR by phosphorylation at Thr567. PMID 15843435
[this protein] up-regulates the activity of NTSR1 by phosphorylation. PMID 26120872
[this protein] up-regulates the activity of PDE6G by phosphorylation at Thr62. PMID 12624098, PMID 11502744
[this protein] up-regulates RPLP2 by phosphorylation at Ser105, Ser102. PMID 12379128
[this protein] up-regulates SMO by phosphorylation. PMID 15618519, PMID 23074268, PMID 21695114
[this protein] up-regulates the activity of STK3 by phosphorylation at Ser316, Ser18. PMID 23904266
[this protein] down-regulates the activity of ADIPOR1 by phosphorylation. PMID 25696921
[this protein] destabilizes ADIPOR1 by phosphorylation at Ser205. PMID 35611695
[this protein] down-regulates the activity of ADRA2A by phosphorylation at Ser312, Ser314, Ser311, Ser313. PMID 7876239
[this protein] down-regulates the activity of BDKRB2 by phosphorylation at Ser373, Ser366, Ser375. PMID 11517230
[this protein] down-regulates the activity of C3AR1 by phosphorylation. PMID 21799898
[this protein] destabilizes CD36 by phosphorylation. PMID 30171848
[this protein] down-regulates the activity of CXCR2 by phosphorylation. PMID 22634615
[this protein] down-regulates the activity of FPR1 by phosphorylation at Thr331, Thr334, Thr329, Thr339, Ser328, Ser332, Thr336. PMID 7836371
[this protein] down-regulates the activity of GPR17 by phosphorylation. PMID 24613411
[this protein] destabilizes IGF1R by phosphorylation at Ser1278. PMID 22509025
[this protein] down-regulates MAPK14 by phosphorylation at Thr123. PMID 17055984
[this protein] down-regulates the activity of MC4R by phosphorylation at Ser329, Thr312, Ser330. PMID 12639913
[this protein] down-regulates the activity of OPRD1 by phosphorylation at Ser363, Thr358. PMID 11040053
[this protein] down-regulates the activity of OPRM1 by phosphorylation at Thr356, Ser358, Ser357. PMID 12123746
[this protein] down-regulates the activity of OXTR by phosphorylation. PMID 16179383
[this protein] down-regulates the activity of PDC by phosphorylation. PMID 10884381
[this protein] down-regulates the activity of PDCL by phosphorylation. PMID 10884381
[this protein] down-regulates the activity of PDGFRB by phosphorylation at Ser1104. PMID 15271984
[this protein] down-regulates the activity of RAPGEF3 by phosphorylation at Ser108. PMID 28580839
[this protein] down-regulates the activity of SLC9A5 by phosphorylation at Ser712, Ser711, Ser702, Thr714, Ser709. PMID 21296876
[this protein] down-regulates the activity of SNCA by phosphorylation at Ser129. PMID 10852916
[this protein] down-regulates the activity of SNCG by phosphorylation at Ser124. PMID 10852916
[this protein] down-regulates the activity of TBXA2R by phosphorylation at Ser239, Ser357. PMID 16956790
[this protein] down-regulates the activity of TP53INP2 by phosphorylation. PMID 27568556
[this protein] acts, with unknown effect, on CLTB by phosphorylation at Ser205. PMID 22704991

Regulator: GRK2
Identifier: P25098
Protein name: G protein-coupled receptor kinase 2